Hydrocarbons
Mytilus galloprovincialis, Comparative Toxicogenomics Database, MeSH D006838

Hydrocarbons results in increased expression of mRNA:
- CAT (PMID 16630699)

Hydrocarbons results in decreased expression of mRNA:
- HSP70 (PMID 16630699)
